Type: synthetic organic

Targets:
1. Janus kinase 1 [JAK1] (inhibitor, inhibition; pIC50 8.5; human; PMID 21138246)
2. Janus kinase 2 [JAK2] (inhibitor, inhibition; pIC50 8.1; human; PMID 18775810)
3. Janus kinase 3 [JAK3] (inhibitor, inhibition; pIC50 5.4; human; PMID 18775810)

Ligand: AZD1480